Participants:
- 2-(9Z-octadecenoyl)-glycerol [2-oleoylglycerol]: CHEBI:73990; formula C21H40O4, charge 0; SMILES CCCCCCCC/C=C\CCCCCCCC(=O)OC(CO)CO
- (9Z,12Z)-octadecadienoyl-CoA [linoleoyl-CoA(4−)]: CHEBI:57383; formula C39H62N7O17P3S, charge -4; SMILES CCCCC/C=C\C/C=C\CCCCCCCC(=O)SCCNC(=O)CCNC(=O)[C@H](O)C(C)(C)COP(=O)([O-])OP(=O)([O-])OC[C@H]1O[C@@H](n2cnc3c(N)ncnc32)[C@H](O)[C@@H]1OP(=O)([O-])[O-]
- 1-(9Z,12Z-octadecadienoyl)-2-(9Z-octadecenoyl)-glycerol [1-linoleoyl-2-oleoylglycerol]: CHEBI:75614; formula C39H70O5, charge 0; SMILES CCCCC/C=C\C/C=C\CCCCCCCC(=O)OCC(CO)OC(=O)CCCCCCC/C=C\CCCCCCCC
- CoA [coenzyme A(4−)]: CHEBI:57287; formula C21H32N7O16P3S, charge -4; SMILES CC(C)(COP(=O)([O-])OP(=O)([O-])OC[C@H]1O[C@@H](n2cnc3c(N)ncnc32)[C@H](O)[C@@H]1OP(=O)([O-])[O-])[C@@H](O)C(=O)NCCC(=O)NCCS
Reaction SMILES (left to right): CCCCCCCC/C=C\CCCCCCCC(=O)OC(CO)CO.CCCCC/C=C\C/C=C\CCCCCCCC(=O)SCCNC(=O)CCNC(=O)[C@H](O)C(C)(C)COP(=O)([O-])OP(=O)([O-])OC[C@H]1O[C@@H](N2C=NC3=C2N=CN=C3N)[C@H](O)[C@@H]1OP(=O)([O-])[O-]>>CCCCC/C=C\C/C=C\CCCCCCCC(=O)OCC(CO)OC(=O)CCCCCCC/C=C\CCCCCCCC.CC(C)(COP(=O)([O-])OP(=O)([O-])OC[C@H]1O[C@@H](N2C=NC3=C2N=CN=C3N)[C@H](O)[C@@H]1OP(=O)([O-])[O-])[C@@H](O)C(=O)NCCC(=O)NCCS
Status: approved, chemically balanced.

Enzymes curated in Swiss-Prot (5 proteins, 3 organisms):
- Homo sapiens (Human): MOGAT2, 2-acylglycerol O-acyltransferase 2 (Q3SYC2; physiological direction left-to-right; experimental; PMID:12621063); MOGAT1, 2-acylglycerol O-acyltransferase 1 (Q96PD6; physiological direction left-to-right; by similarity)
- Mus musculus (Mouse): Mogat2, 2-acylglycerol O-acyltransferase 2 (Q80W94; physiological direction left-to-right; experimental; PMID:12730219); Mogat1, 2-acylglycerol O-acyltransferase 1 (Q91ZV4; physiological direction left-to-right; experimental; PMID:12621063)
- Bos taurus (Bovine): MOGAT1, 2-acylglycerol O-acyltransferase 1 (Q70VZ7; physiological direction left-to-right; by similarity)

Literature: PMID:12621063

These participants make up RHEA:77291: 2-(9Z-octadecenoyl)-glycerol + (9Z,12Z)-octadecadienoyl-CoA = 1-(9Z,12Z-octadecadienoyl)-2-(9Z-octadecenoyl)-glycerol + CoA
Gene Ontology function: GO:0003846 2-acylglycerol O-acyltransferase activity
Specific form of: a 2-acylglycerol + an acyl-CoA = a 1,2-diacylglycerol + CoA (RHEA:16741)
